Pathway figure: Model for ethylene regulation of cell proliferation at the root meristem
Paper: Ethylene Inhibits Cell Proliferation of the Arabidopsis Root Meristem. Ian H. Street, et al. Plant Physiol. 2015 Sep;169(1):338-350. PMC4577392, F6
Text mining of the figure suggests these Homo sapiens genes: SLC31A1, THRA, ARRB1, MECR, THRB

Caption: Model for ethylene regulation of cell proliferation at the root meristem. Ethylene negatively regulates cell proliferation through action of the ethylene receptors, which feed into two pathways. The primary regulatory pathway (thick arrows) involves CTR1, EIN2, and the EIN3/EIL transcription factor family. CTR1 is related to the Rapidly Accelerated Fibrosarcoma (Raf) protein kinases, and EIN2 is related to the Natural Resistance Associated Microphage Protein (Nramp) metal transporters. A secondary pathway (thin arrows) makes use of a two-component signaling pathway involving ARR1, a type B ARR transcription factor.
